Gene set: THIBAUD-NISSEN_SA/MOCK4_DN
Species: Arabidopsis thaliana
Database: PlantGSEA
Description: Down-rugulated-SA/Mock4 (Table  S2 PubmedID:16824183)

We have developed two long-oligonucleotide microarrays for the analysis of genome features in Arabidopsis thaliana, in particular for the high-throughput identification of transcription factor-binding sites. The first platform contains 190 000 probes representing the 2-kb regions upstream of all annotated genes at a density of seven probes per promoter. The second platform is divided into three chips, each of over 390 000 features, and represents the entire Arabidopsis genome at a density of one probe per 90 bases. Protein¨CDNA complexes resulting from the formaldehyde fixation of leaves of plants 2 h after exposure to 1 mM salicylic acid (SA) were immunoprecipitated using antibodies against the TGA2 transcription factor. After reversal of the cross-links and amplification, the resulting ChIP sample was hybridized to both platforms. High signal ratios of the ChIP sample versus raw chromatin for clusters of neighboring probes provided evidence for 51 putative binding sites for TGA2, including the only previously confirmed site in the promoter of PR-1 (at2g14610). Enrichment of several regions was confirmed by quantitative real-time PCR. Motif search revealed that the palindromic octamer TGACGTCA was found in 55% of the enriched regions. Interestingly, 15 of the putative binding sites for TGA2 lie outside the presumptive promoter regions. The effect of the 2-h SA treatment on gene expression was measured using Affymetrix atH1 arrays, and SA-induced genes were found to be significantly over-represented among genes neighboring putative TGA2-binding sites.
Authors: Liming Lai and Xijin Ge
Collection: Literature

Genes (31):
- ABCA2 (ATP-binding cassette A2)
- AGC1.5 (AGC kinase 1.5)
- ANTR2 (Major facilitator superfamily protein)
- APRR2 (CheY-like two-component responsive regulator family protein)
- AT1G21680 (DPP6 N-terminal domain-like protein)
- AT1G79630 (Protein phosphatase 2C family protein)
- AT3G09470 (Major facilitator superfamily protein)
- AT3G11780 (MD-2-related lipid recognition domain-containing protein / ML domain-containing protein)
- AT3G11800 (Expp1 protein)
- AT3G27325 (hydrolases, acting on ester bond)
- AT3G50860 (Clathrin adaptor complex small chain family protein)
- AT3G52060 (core-2/I-branching beta-1,6-N-acetylglucosaminyltransferase family protein)
- AT3G52070 (RNA/RNP complex-1-interacting phosphatase)
- AT3G53400 (peptide upstream protein)
- AT4G24370 (uncharacterized protein)
- AT4G24380 (dihydrofolate reductase)
- AT4G32020 (serine/arginine repetitive matrix-like protein)
- AT5G25070 (neurofilament light protein)
- AT5G25080 (Sas10/Utp3/C1D family)
- AT5G54540 (Uncharacterized conserved protein (UCP012943))
- AT5G61990 (Pentatricopeptide repeat (PPR) superfamily protein)
- AT5G66770 (GRAS family transcription factor)
- CYP82G1 (cytochrome P450, family 82, subfamily G, polypeptide 1)
- EIF2 (eukaryotic translation initiation factor 2)
- EXO70H5 (exocyst subunit exo70 family protein H5)
- IDD11 (indeterminate(ID)-domain 11)
- NANA (Eukaryotic aspartyl protease family protein)
- PGM
- PTAC3 (plastid transcriptionally active 3)
- SRPK4 (ser/arg-rich protein kinase 4)
- STV1 (Ribosomal protein L24e family protein)
